Relations of Homo sapiens CFHR3 in Comparative Toxicogenomics Database, through Pathway Commons

CFHR3 is affected by 2,3,7,8-tetrachlorodibenzodioxine [PMID 26159488]; N(alpha)-methyl-L-tryptophan [PMID 31054353]; N-Nitrosopyrrolidine [PMID 32234424]; O-methyleugenol [PMID 32234424]; benzo[a]pyrene [PMID 22316170, 32234424]; bosentan [PMID 29761207]; butanal [PMID 26079696]; cisplatin [PMID 27392435]; endosulfan [PMID 26159488]; perfluorononanoic acid [PMID 32588087]; perfluorooctane-1-sulfonic acid [PMID 27153767]; phenobarbital [PMID 19159669, 23091169]; silicon dioxide [PMID 25895662]; valproic acid [PMID 29154799].